bisphenol A
Potamopyrgus antipodarum, Comparative Toxicogenomics Database, MeSH C006780

Effects on cell and tissue processes:
- bisphenol A results in increased cellular response to DNA damage stimulus, in Embryonic Structures (PMID 22717255)
